Reaction: water (CHEBI:15377) + single-stranded DNA (CHEBI:9160) => 2'-deoxynucleoside 3'-monophosphate(2-) (CHEBI:131705) + 5'-end 2'-deoxyribonucleotide(2-) residue (CHEBI:136412) + hydron (CHEBI:15378)

Catalytic residues:
- Lys70 (Lys70 in PDB 1pvi chain A, CATH 3.40.210.10): proton shuttle (general acid/base)
- Asp58 (Asp58 in PDB 1pvi chain A, CATH 3.40.210.10): metal ligand
- Glu68 (Glu68 in PDB 1pvi chain A, CATH 3.40.210.10): metal ligand

Mechanism proposal 1 (rating 3 of 3): This restriction enzyme functions with two metal ions. Mg(II) ion at site 1 could help to activate the attacking water molecule, a Mg(II) at site 2 helps to stabilise the negative charge on the 3' oxyanion leaving group, and both ions are involved in stabilising the pentacovalent transition state. Lys70 is thought to act as a general acid/base.
Step 1. 
References: (PMID:11557805); (PMID:9878366); (PMID:10903853)

The enzyme is type II site-specific deoxyribonuclease PvuII (EC 3.1.21.4), M-CSA entry 897. Reference protein: pvuIIR (P23657) of Proteus hauseri.
Catalyses the endonucleolytic cleavage of DNA to give specific double-stranded fragments with terminal 5'-phosphates. This class recognises the double-stranded sequence CAGCTG and cleaves after G-3.
